A human network variation map (an asterisk marks a variant)

[Members]
- KEAP1-NRF2 signaling pathway (N00243): (O2-,HO2,H2O2,OH,ACRL,4HNE,NO) -| KEAP1 -| NRF2 => (HMOX1,NQO1,GST,TXNRD1)
- Metals to KEAP1-NRF2 signalig pathway (N01413): Metals -> ROS -| KEAP1 -| NRF2 => (HMOX1,NQO1,AKR)
- Mutation-inactivated KEAP1 to KEAP1-NRF2 signaling pathway (N00244): KEAP1* // NRF2 => (HMOX1,NQO1,GST,TXNRD1)
- Mutation-activated NRF2 to KEAP1-NRF2 signaling pathway (N00245): KEAP1 // NRF2* => (HMOX1,NQO1,GST,TXNRD1)

The map described above: KEAP1-NRF2 signaling (cancer)
KEGG network variation map nt06226, Homo sapiens
Category: Disease view; Cancer signaling
